MNXR200486: reaction in the MetaNetX namespace

Reaction: verazine = Cyclopamine
Not balanced or not checked.

The same reaction in each source database:
- MetaCyc RXN-24029: verazine => cyclopamine
